# Febuxostat hydrate (JAN)
KEGG drug D11081
Also called: Febuxostat hemihydrate

Properties
* Formula: (C16H16N2O3S)2. H2O
* Exact mass: 650.1869
* Mol weight: 650.77

Efficacy
* Gout suppressant, Uric acid biosynthesis inhibitor, Xanthine oxidase inhibitor

Targets
* XDH

Pathways of the targets
* Purine metabolism (hsa00230)
* Peroxisome (hsa04146)

Class
* Cardiovascular agent
* DG01503  Xanthine dehydrogenase inhibitor
* Musculo-skeletal system agent
* DG03130  Xanthin oxidase inhibitor

Classification
* Anatomical Therapeutic Chemical (ATC) classification > M MUSCULO-SKELETAL SYSTEM > M04 ANTIGOUT PREPARATIONS > M04A ANTIGOUT PREPARATIONS > M04AA Preparations inhibiting uric acid production > M04AA03 Febuxostat
* Therapeutic category of drugs in Japan > 3  Agents affecting metabolism > 39  Other agents affecting metabolism > 394  Gout preparations > 3949  Others
* Drug groups > Cardiovascular agent > DG01503  Xanthine dehydrogenase inhibitor > DG02878  Febuxostat
* Drug groups > Musculo-skeletal system agent > DG03130  Xanthin oxidase inhibitor > DG02878  Febuxostat
* Target-based classification of drugs > Enzymes > Oxidoreductases (EC1) > Xanthine dehydrogenase/oxidase > XDH

Comment
* Therapeutic category: 3949
* ATC code: M04AA03
* Chemical structure group: DG02878
* Product (DG02878): D01206<JP/US> D11081<JP/US>

Cross-references
* PubChem: 375581028
